SynGO synapse annotation of Rab33b
GO-CAM causal activity model. Organism: Rattus norvegicus.
Rationale: Quantitative mass spectrometric analyses of highly purified synaptic vesicles indicates that Rab33B copurifies with these vesicles. This was corroborated using antibodies against Rab33B in immunoblots. Localisation studies using EGFP-Rab33b however does not support localisation to synaptic vesicles.. Experimental description: Legend to Table 1 "Complete survey of the rat SV Rabome"
Gene products: Rab33b

Annotated activities:
1. activity of Rab33b [PMID 20926670]
   occurs in: presynapse (part of hippocampal formation) [PMID 20926670]

2. activity of Rab33b [PMID 20926670]
   occurs in: presynapse (part of cerebral hemisphere) [PMID 20926670]